Atrazine degradation pathway (EAWAG Biocatalysis/Biodegradation Database)

Atrazine is a broad-leaf, pre-emergence herbicide. Eighty million pounds are applied to soils annually in the United States, more than any other herbicide. Atrazine is the leading member of a class of triazine ring-containing herbicides that includes simazine and terbuthylazine. The Triazine Metapathway Map contains additional information on triazine metabolism. A number of different bacteria have been identified that are capable of metabolizing atrazine to ammonia and carbon dioxide.
Atrazine biodegradation has been found to occur via several different pathways that funnel into cyanuric acid metabolism. A gene region from Pseudomonas sp. strain ADP encoding atrazine degradation enzymes has been cloned and characterized. The initial hydrolytic dechlorination of atrazine to hydroxyatrazine (de Souza et al., 1995) is an animated reaction. Two enzymes belonging to the amidohydrolase protein family catalyze the sequential removal of ethylamine and isopropylamine (Boundy-Mills et al., 1997 and Sadowsky et al., 1998). Degradation by Rhodococcus sp. strain N186/21 is initiated by oxidative removal of either the ethyl or isopropyl group (Nagy et al., 1995). Deethylatrazine undergoes a second oxidative removal of the isopropyl group. Hydrolytic removal of s-triazine ring substituents from deisopropylatrazine and deisopropyldeethylatrazine yields cyanuric acid.
The following is a text-format atrazine degradation pathway map. Organisms which can initiate the pathway are given, but other organisms may also carry out later steps. Follow the links for more information on compounds or reactions.
Organisms known to start this pathway: Agrobacterium sp. J14a; Alcaligenes sp. SG1; Arthrobacter aurescens TC1; Clavibacter sp.; Pseudomonas sp. 192; Pseudomonas sp. 194; Pseudomonas sp. ADP; Pseudomonas sp. NRRLB-12227; Pseudomonas sp. NRRLB-12228; Ralstonia sp. M91-3; Rhodococcus corallinus NRRLB-15444R; Rhodococcus sp. NI86/21; Rhodococcus sp. TE1.

Reactions in order from the starting compound:
1. atrazine chlorohydrolase (EC 3.8.1.8): Atrazine (CCNc1nc(Cl)nc(NC(C)C)n1) + H2O => Hydroxyatrazine (CCNc1nc(O)nc(NC(C)C)n1) + HCl; rule bt0330: 1-halo or 1-pseudohalo-s-Triazine to 1-hydroxy-s-Triazine; reference: de Souza ML, Wackett LP, Boundy-Mills KL, Mandelbaum RT, Sadowsky MJ. Appl Environ Microbiol (1995) 61(9): 3373-8.
2. atrazine monooxygenase (EC 1.14.15.-): Atrazine (CCNc1nc(Cl)nc(NC(C)C)n1) + 1/2O2 => Deisopropylatrazine (CCNc1nc(N)nc(Cl)n1) + CH3C(O)CH3; rule bt0339: N-aliphatic-s-triazine to Amino-s-triazine; reference: Nagy I, Compernolle F, Ghys K, Vanderleyden J, De Mot R. Appl Environ Microbiol (1995) 61(5): 2056-60.
3. atrazine monooxygenase (EC 1.14.15.-): Atrazine (CCNc1nc(Cl)nc(NC(C)C)n1) + 1/2O2 => Deethylatrazine (CC(C)Nc1nc(N)nc(Cl)n1); rule bt0339: N-aliphatic-s-triazine to Amino-s-triazine; reference: Nagy I, Compernolle F, Ghys K, Vanderleyden J, De Mot R. Appl Environ Microbiol (1995) 61(5): 2056-60.
4. hydroxydechloroatrazine ethylaminohydrolase (EC 3.5.99.3): Hydroxyatrazine (CCNc1nc(O)nc(NC(C)C)n1) + H2O => N-Isopropylammelide (CC(C)Nc1nc(O)nc(O)n1) + Ethyl amine (CCN); rule bt0061: N-aliphatic-hydroxy-s-Triazine to hydroxy-s-Triazine; reference: Boundy-Mills KL, de Souza ML, Mandelbaum RT, Wackett LP, Sadowsky MJ. Appl Environ Microbiol (1997) 63(3): 916-23.
5. N-ethylammeline chlorohydrolase (EC 3.8.1.-): Deisopropylatrazine (CCNc1nc(N)nc(Cl)n1) + H2O => Deisopropylhydroxyatrazine (CCNc1nc(N)nc(O)n1) + HCl; rule bt0330: 1-halo or 1-pseudohalo-s-Triazine to 1-hydroxy-s-Triazine; reference: Shao ZQ, Seffens W, Mulbry W, Behki RM. J Bacteriol (1995) 177(20): 5748-55.
6. deethylatrazine monooxygenase (EC 1.14.15.-): Deethylatrazine (CC(C)Nc1nc(N)nc(Cl)n1) + 1/2O2 => Deisopropyldeethylatrazine (Nc1nc(N)nc(Cl)n1) + CH3COCH3; rule bt0339: N-aliphatic-s-triazine to Amino-s-triazine; reference: Giardi, M. T., Giardina, M. C., & Filacchioni, G. (1985). Chemical and Biological Degradation of Primary Metabolites of Atrazine by a Norcadia Strain. Agricultural and Biological Chemistry, 49, 1551-1558.
7. N-isopropylammelide isopropylaminohydrolase (EC 3.5.99.4): N-Isopropylammelide (CC(C)Nc1nc(O)nc(O)n1) + H2O => Cyanuric acid (Oc1nc(O)nc(O)n1) + CH3C(NH2)HCH3; rule bt0061: N-aliphatic-hydroxy-s-Triazine to hydroxy-s-Triazine; reference: Sadowsky MJ, Tong Z, de Souza M, Wackett LP. J Bacteriol (1998) 180(1): 152-8.
8. deisopropylhydroxyatrazine aminohydrolase (EC 3.5.99.-): Deisopropylhydroxyatrazine (CCNc1nc(N)nc(O)n1) + H2O => 2,4-Dihydroxy-6-(N'-ethyl)amino-1,3,5-triazine (CCNc1nc(O)nc(O)n1) + NH3; rule bt0330: 1-halo or 1-pseudohalo-s-Triazine to 1-hydroxy-s-Triazine; reference: Cook, A. M., & Hutter, R. (1984). Deethylsimazine: Bacterial Dechlorination, Deamination, and Complete Degradation. Journal of Agricultural and Food Chemistry, 32, 581-585.
9. N-ethylammeline chlorohydrolase (EC 3.8.1.-): Deisopropyldeethylatrazine (Nc1nc(N)nc(Cl)n1) + H2O => 2-Chloro-4-hydroxy-6-amino-1,3,5-triazine (Nc1nc(O)nc(Cl)n1) + NH3; rule bt0330: 1-halo or 1-pseudohalo-s-Triazine to 1-hydroxy-s-Triazine; reference: Cook AM, Grossenbacher H, Hutter R. Biochem J (1984) 222(2): 315-20.
10. 2,4-dihydroxy-6-(N'-ethyl)amino-1,3,5-triazine ethylaminohydrolase (EC 3.5.99.-): 2,4-Dihydroxy-6-(N'-ethyl)amino-1,3,5-triazine (CCNc1nc(O)nc(O)n1) + H2O => Cyanuric acid (Oc1nc(O)nc(O)n1) + Ethyl amine (CCN); rule bt0061: N-aliphatic-hydroxy-s-Triazine to hydroxy-s-Triazine; reference: Cook, A. M., & Hutter, R. (1984). Journal of Agricultural and Food Chemistry, 32, 581-585.
11. hydroxydechloroatrazine ethylaminohydrolase (EC 3.5.99.3): 2-Chloro-4-hydroxy-6-amino-1,3,5-triazine (Nc1nc(O)nc(Cl)n1) + OH- => 2,4-Dihydroxy-6-amino-1,3,5-triazine (Nc1nc(O)nc(O)n1) + Cl-; rule bt0330: 1-halo or 1-pseudohalo-s-Triazine to 1-hydroxy-s-Triazine; reference: Seffernick JL, Shapir N, Schoeb M, Johnson G, Sadowsky MJ, Wackett LP. Appl Environ Microbiol (2002) 68(9): 4672-5.
12. N-isopropylammelide isopropylaminohydrolase (EC 3.5.99.4): 2,4-Dihydroxy-6-amino-1,3,5-triazine (Nc1nc(O)nc(O)n1) + H2O + H+ => Cyanuric acid (Oc1nc(O)nc(O)n1) + NH4+; rule bt0330: 1-halo or 1-pseudohalo-s-Triazine to 1-hydroxy-s-Triazine; reference: Shapir N, Osborne JP, Johnson G, Sadowsky MJ, Wackett LP. J Bacteriol (2002) 184(19): 5376-84.

Text map:
                   Atrazine                 Atrazine               Atrazine
             Pseudomonas sp. ADP        Rhodococcus spp.       Rhodococcus spp.
             Ralstonia sp. M91-3          NI86/21, TE1           NI86/21, TE1
               Clavibacter sp.          Pseudomonas spp.         Nocardia sp.
           Agrobacterium sp. J14a          192, 194          Streptomyces sp. PS1/5
             Alcaligenes sp. SG1     Streptomyces sp. PS1/5            |
          Arthrobacter aurescens TC1           |                       |
                      |               atrazine |              atrazine |
                      |          monooxygenase |         monooxygenase |
atrazine | | | chloro- | | | hydrolase | v v | Deisopropylatrazine Deethylatrazine | Rhodococcus | | corallinus | v NRRLB-15444R | Hydroxyatrazine | | | | | | | | hydroxy- | s-triazine | deethyl- | atrazine | hydrolase | atrazine | ethylamino- | | mono- | hydrolase | | oxygenase | | | | | | | v v v N-Isopropylammelide Deisopropyl- Deisopropyl- | hydroxyatrazine deethylatrazine | | Pseudomonas sp. NRRLB-12227 | | | N-isopropyl- | deisopropyl- | | ammelide | hydroxy- | |
isopropyl- | atrazine | s-triazine | amino- | amino- | hydrolase | hydrolase | hydrolase | | | | | | | | | | | | v v | 2,4-Dihydroxy- 2-Chloro-4- | 6-(N'-ethyl)- hydroxy-6-amino- | amino-1,3,5-triazine 1,3,5-triazine | Pseudomonas sp. NRRLB-12228 | | | | | | | hydroxychloro- | | | atrazine | 2,4-dihydroxy- | | ethylamino- | 6-(N'-ethyl)- | | hydrolase | amino-1,3,5- | | | triazine | | | aminohydrolase | 2,4-Dihydroxy-6- | | amino-1,3,5-triazine | | | | | | +------------+-----------+ | N-isopropyl- | | ammelide | | isopropylamino- | | hydrolase v | Cyanuric acid <---------------------------+ | | | | | v to the Cyanuric acid Pathway